Coenzyme M biosynthesis in Methanospirillum hungatei JF-1 (strain ATCC 27890 / DSM 864 / NBRC 100397 / JF-1)

Class: Cofactor biosynthesis

Member: Cysteate synthase, gene Mhun_2977, UniProt Q2FSC3, EC 2.5.1.76
  O-phospho-L-serine + sulfite + H(+) = L-cysteate + phosphate [RHEA:26486]
  Cofactors: pyridoxal 5'-phosphate
  Evidence for the pathway: by sequence model
